Systemic primary carnitine deficiency
KEGG disease H01589
Category: Inherited metabolic disorder

Systemic primary carnitine deficiency is a rare autosomal recessive disorder characterized by cardiomyopathy, muscle weakness, hypoglycemic hypoketotic coma, and hyperammonemia. Carnitine plays essential roles in the transportation of long-chain fatty acids into the mitochondria for beta-oxidation. This disease is caused by mutations in SLC22A5 that encodes the high-affinity sodium-dependent carnitine transporter, organic cation transporter 2 (OCTN2). The hallmark of systemic primary carnitine deficiency is low concentrations of carnitine in plasma, with accumulation of lipid deposits and renal leakage of carnitine. The clinical symptoms are alleviated dramatically by oral administration of L-carnitine. However, if untreated, patients are precipitated into a crisis with cardiac arrest or Reye-like syndrome that includes acute encephalopathy and fatty degenerative liver failure.

Genes
  (CDSP) SLC22A5 (solute carrier family 22 member 5)

Networks
  beta-Oxidation in mitochondria (nt06020)

Drugs
  Levocarnitine
  Levocarnitine chloride

Parent group
  Disorders of mitochondrial fatty-acid oxidation
  Secondary hyperammonemia
  Mitochondrial disease
  Disorders of carnitine transport and the carnitine cycle

Classification
  Human diseases in ICD-11 classification > 05 Endocrine, nutritional or metabolic diseases > Metabolic disorders > Inborn errors of metabolism > 5C52  Inborn errors of lipid metabolism
  Pathway-based classification of diseases > Lipid/glycolipid metabolism > nt06020  beta-Oxidation in mitochondria

Comment
  See also H00525 Disorders of fatty-acid oxidation.

Cross-references
  ICD-11: 5C52.00
  MeSH: C536778
  OMIM: 212140

References
  Shibbani K et al. Primary carnitine deficiency: novel mutations and insights into the cardiac phenotype. Clin Genet 85:127-37 (2014) doi:10.1111/cge.12112
  Shoji Y et al. Evidence for linkage of human primary systemic carnitine deficiency with D5S436: a novel gene locus on chromosome 5q. Am J Hum Genet 63:101-8 (1998) PMID:9634512
  Nezu J et al. Primary systemic carnitine deficiency is caused by mutations in a gene encoding sodium ion-dependent carnitine transporter. Nat Genet 21:91-4 (1999) PMID:9916797
